# Biotin Metabolism (SMP0000785, PW000762)

Organism: Escherichia coli
Category: Metabolite Pathway / Metabolic

## Description
Biotin (vitamin H or vitamin B7) is the essential cofactor of biotin-dependent carboxylases, such as pyruvate carboxylase and acetyl-CoA carboxylase. In E. coli and many organisms, pimelate thioester is derived from malonyl-ACP. The pathway starts with a malonyl-[acp] interacting with S-adenosylmethionine through a biotin synthesis protein BioC resulting in an S-adenosylhomocysteine and a malonyl-[acp] methyl ester. The latter compound is then involved in the synthesis of a 3-ketoglutaryl-[acp] methyl ester through a 3-oxoacyl-[acyl-carrier-protein] synthase. The compound 3-ketoglutaryl-[acp] methyl ester is reduced by a NADPH-mediated 3-oxoacyl-[acyl-carrier-protein] reductase resulting in a 3R-hydroxyglutaryl-[acp] methyl ester. It is then dehydrated through a (3R)-hydroxymyristoyl-[acp] dehydratase producing an enoylglutaryl-[acp] methyl ester. enoylglutaryl-[acp] methyl ester is then reduced through an NADPH mediated enoyl-acp-reductase [NADH] resulting in a glutaryl-[acp] methyl ester. Continuing, glutaryl-[acp] methyl ester interacts with a malonyl-[acp] through a 3-oxoacyl-[acp] synthase 2 resulting in a 3-ketopimeloyl [acp] methyl ester then is further reduced through an NADPH 3-oxoacyl [acp] reductase producing a 3-hydroxypimeloyl-[acp] methyl ester and then dehydrated by (3R)-hydroxymyristoyl-[acp] dehydratase to produce an enoylpimeloyl-[acp] methyl ester. The product is then reduced by an NADPH-dependent enoyl-[acp]reductase resulting in a pimeloyl-[acp] methyl ester. Reacting with water through a carboxylesterase, pimeloyl-[acp] methyl ester is converted into a pimeloyl-[acp] and a methanol. The pimeloyl-acp reacts with L-alanine through an 8-amino-7-oxononanoate synthase resulting in 8-amino-7-oxononanoate which in turn reacts with S-adenosylmethionine through a 7,8-diaminonanoate transaminase resulting in an S-adenosyl-4-methylthio-2-oxobutanoate and 7,8-diaminononanoate. The latter compound is then dephosphorylated through a dethiobiotin synthetase resulting in a dethiobiotin. This compound interacts with a sulfurated[sulfur carrier), a hydrogen ion, and an S-adenosylmethionine through a biotin synthase to produce biotin and releasing L-methionine and a 5-deoxyadenosine. Finally, biotin is then metabolized by a bifunctional protein resulting in pyrophosphate and biotinyl-5-AMP which in turn reacts with the same protein (bifunctional protein birA resulting in a biotin carboxyl carrying protein. This product then enters fatty acid biosynthesis.

## Reactions
1. a malonyl-[acp] + S-Adenosylmethionine => a malonyl-[acp] methyl ester + S-Adenosylhomocysteine; enzyme: Biotin synthesis protein BioC (bioC); EC 2.1.1.197
2. a malonyl-[acp] methyl ester + a malonyl-[acp] + Hydrogen Ion => a holo-[acyl-carrier protein] + 3-Ketoglutaryl-[acp] methyl ester + Carbon dioxide; enzyme: 3-oxoacyl-[acyl-carrier-protein] synthase 1 (fabB); EC 2.3.1.41
3. 3-Ketoglutaryl-[acp] methyl ester + Hydrogen Ion + NADPH => NADP + a 3R-hydroxyglutaryl-[acp] methyl ester; enzyme: 3-oxoacyl-[acyl-carrier-protein] reductase (fabG); EC 1.1.1.100
4. a 3R-hydroxyglutaryl-[acp] methyl ester => Water + Enoylglutaryl-[acp] methyl ester; enzyme: (3R)-hydroxymyristoyl-[acyl-carrier-protein] dehydratase (fabZ)
5. Hydrogen Ion + NADPH + Enoylglutaryl-[acp] methyl ester => NADP + Glutaryl-[acp] methyl ester; enzyme: Enoyl-[acyl-carrier-protein] reductase [NADH] (fabI); EC 1.3.1.9
6. a malonyl-[acp] + Glutaryl-[acp] methyl ester => a holo-[acyl-carrier protein] + 3-Ketopimeloyl-[acp] methyl ester + Carbon dioxide; enzyme: 3-oxoacyl-[acyl-carrier-protein] synthase 2 (fabF); EC 2.3.1.179
7. Hydrogen Ion + 3-Ketopimeloyl-[acp] methyl ester + NADPH => 3-Hydroxypimeloyl-[acp] methyl ester + NADP; enzyme: 3-oxoacyl-[acyl-carrier-protein] reductase (fabG); EC 1.1.1.100; in Cytosol
8. 3-Hydroxypimeloyl-[acp] methyl ester => Water + an enoylpimeloyl-[acp] methyl ester; enzyme: (3R)-hydroxymyristoyl-[acyl-carrier-protein] dehydratase (fabZ); EC 4.2.1.59
9. Hydrogen Ion + NADPH + an enoylpimeloyl-[acp] methyl ester => a pimeloyl-[acp] methyl ester + NADP; enzyme: Enoyl-[acyl-carrier-protein] reductase [NADH] (fabI); EC 1.3.1.9
10. a pimeloyl-[acp] methyl ester + Water => a pimeloyl-[acp] + Methanol; enzyme: Carboxylesterase BioH (bioH); EC 3.1.1.85
11. a pimeloyl-[acp] + L-Alanine => a holo-[acyl-carrier protein] + 8-amino-7-oxononanoic acid + Carbon dioxide; enzyme: 8-amino-7-oxononanoate synthase (bioF); EC 2.3.1.47
12. 8-amino-7-oxononanoic acid + S-Adenosylmethionine => S-Adenosyl-4-methylthio-2-oxobutanoate + 7,8-Diaminononanoate; enzyme: Adenosylmethionine-8-amino-7-oxononanoate aminotransferase (bioA); EC 2.6.1.62
13. Carbon dioxide + 7,8-Diaminononanoate + Adenosine triphosphate => Adenosine diphosphate + Dethiobiotin + Phosphate; enzyme: Dethiobiotin synthetase (bioD); EC 6.3.3.3
14. 2 Hydrogen Ion + Dethiobiotin + a sulfurated [sulfur carrier] + 2 S-Adenosylmethionine => Biotin + 2 5'-Deoxyadenosine + 2 L-Methionine; enzyme: Biotin synthase (bioB); EC 2.8.1.6
15. Biotin + Adenosine triphosphate => Biotinyl-5'-AMP + diphosphate; enzyme: Bifunctional protein BirA (birA); EC 6.3.4.15
16. apo-[carboxylase] + Biotinyl-5'-AMP => Biotin-Carboxyl Carrying Protein (ACACB) + Adenosine monophosphate; enzyme: Bifunctional protein BirA (birA); EC 6.3.4.15

## Linked pathways
Fatty Acid Biosynthesis (SMP0000919)

## Proteins
Carboxylesterase BioH (bioH, P13001); Dethiobiotin synthetase (bioD, P13000); 8-amino-7-oxononanoate synthase (bioF, P12998); Biotin synthase (bioB, P12996); Adenosylmethionine-8-amino-7-oxononanoate aminotransferase (bioA, P12995); 3-oxoacyl-[acyl-carrier-protein] synthase 1 (fabB, P0A953); Enoyl-[acyl-carrier-protein] reductase [NADH] (fabI, P0AEK4); 3-oxoacyl-[acyl-carrier-protein] reductase (fabG, P0AEK2); Biotin synthesis protein BioC (bioC, P12999); 3-oxoacyl-[acyl-carrier-protein] synthase 2 (fabF, P0AAI5); Glutaryl-[acp] methyl ester; Enoylglutaryl-[acp] methyl ester; Bifunctional protein BirA (birA, P06709); Biotin-Carboxyl Carrying Protein (ACACB, O00763); (3R)-hydroxymyristoyl-[acyl-carrier-protein] dehydratase (fabZ, P0A6Q6); 3-Hydroxypimeloyl-[acp] methyl ester; 3-Ketoglutaryl-[acp] methyl ester; 3-Ketopimeloyl-[acp] methyl ester

## Metabolites
5'-Deoxyadenosine; 7,8-Diaminononanoate; 8-amino-7-oxononanoic acid; Adenosine diphosphate; Adenosine monophosphate; Adenosine triphosphate; Biotin; Biotinyl-5'-AMP; Carbon dioxide; Dethiobiotin; Hydrogen Ion; L-Alanine; L-Methionine; Methanol; NADP; NADPH; Phosphate; S-Adenosyl-4-methylthio-2-oxobutanoate; S-Adenosylhomocysteine; S-Adenosylmethionine; Water; a 3R-hydroxyglutaryl-[acp] methyl ester; a holo-[acyl-carrier protein]; a malonyl-[acp]; a malonyl-[acp] methyl ester; a pimeloyl-[acp]; a pimeloyl-[acp] methyl ester; a sulfurated [sulfur carrier]; an enoylpimeloyl-[acp] methyl ester; apo-[carboxylase]; diphosphate

## References
PMID 5775781, PMID 28062280, PMID 3899863, PMID 3536662, PMID 8265357, PMID 3058702, PMID 9278503, PMID 16738553, PMID 3076376, PMID 9205837, PMID 14996818, PMID 1556094, PMID 8905232, PMID 3277952, PMID 7592873